Pathway figure: Systemic Review: Ozone: A Potential New Chemotherapy
Paper: Systemic Review: Ozone: A Potential New Chemotherapy. Jose Baeza-Noci, et al. Int J Mol Sci. 2021 Nov;22(21):11796. PMC8584016, F1
Automatic matches of the figure's words to Homo sapiens gene names (unchecked): KEAP1, CAT, NQO1

Caption: ROS generation by RT, CT, and ozone. According to previous cytoplasmic and mitochondrial ROS levels, different pathways are activated. Normal cells have a low ROS level, whereas cancer cells have high or very high ROS levels. The NRF2 pathway is almost exhausted in cancer cells, so more ROS activate the NFKB pathway.
